*Cysteine Metabolism in an unnamed organism
Subsystem of  (BioModels MODEL2408040003), a genome-scale metabolic model of an unnamed organism. It holds 7 reactions and 5 genes.

- Acetyl_CoA + L_Serine <-> Coenzyme_A + O Acetyl L serine in the cytosol. serine O-acetyltransferase (EC 2.3.1.30), encoded by LdBPK_342710.
- O Acetyl L serine + Thiosulfate -> Acetate + S Sulfo L cysteine in the cytosol. O-acetyl-L-serine sulfhydrylase (EC 2.5.1.47), encoded by LdBPK_363750.
- O Acetyl L serine + Thiosulfate + Reduced_tryparedoxin -> H + Acetate + L_Cysteine + Sulfite + Oxidized_tryparedoxin in the cytosol. cysteine synthase (Thiosulfate) (EC 2.5.1.47), encoded by LdBPK_363750.
- ATP + L_Cysteine + tRNA Cys -> AMP + Diphosphate + L Cysteinyl tRNA Cys in the cytosol. Cysteinyl-tRNA synthetase (EC 6.1.1.16), encoded by LdBPK_120255.
- H2O + L_Cysteine <-> H + Ammonium + Hydrogen_sulfide + Pyruvate in the cytosol. cysteine desulfhydrase (EC 4.4.1.15), encoded by LdBPK_322780.
- O Acetyl L serine + Hydrogen_sulfide -> Acetate + L_Cysteine in the cytosol. cysteine synthase (EC 2.5.1.47), encoded by LdBPK_363750.
- H + Pyruvate + Thiocyanate -> cyanide + Mercaptopyruvate in the cytosol. 3-mercaptopyruvate sulfurtransferase (EC 2.8.1.2), encoded by LdBPK_050970.